Organism: Saccharomyces cerevisiae
Category: Metabolite Pathway / Metabolic

Reactions and transport
1. 2,3-Dihydroxyisovaleric acid <=> Water + 2 α-Ketoisovaleric acid; catalysed by dihydroxy acid dehydratase, mitochondrial (ILV3)
2. Water + α-Ketoisovaleric acid + 5,10-Methylene-THF => 2-dehydropantoate + Tetrahydrofolic acid; catalysed by 3-methyl-2-oxobutanoate hydroxymethyltransferase (ECM31); EC 2.1.2.11; in Mitochondrion
3. 2-dehydropantoate + NADPH + Hydrogen Ion => (R)-pantoate + NADP; catalysed by acetohydroxy acid isomeroreductase (PAN5); EC 1.1.1.86; in Mitochondrion
4. β-Alanine + (R)-pantoate + Adenosine triphosphate => Hydrogen Ion + Adenosine monophosphate + Pantothenic acid + Pyrophosphate; catalysed by pantothenate synthetase (PAN6); EC 6.3.2.1
5. Adenosine triphosphate + Pantothenic acid => Adenosine diphosphate + Hydrogen Ion + D-4'-Phosphopantothenate; catalysed by pantothenate kinase (CAB1); EC 2.7.1.33; in Cytosol
6. L-Cysteine + Cytidine triphosphate + D-4'-Phosphopantothenate => Hydrogen Ion + Pyrophosphate + 4'-Phosphopantothenoylcysteine + Cytidine monophosphate; catalysed by phosphopantothenate-cysteine ligase (CAB2); EC 6.3.2.5; in Cytosol
7. Hydrogen Ion + 4'-Phosphopantothenoylcysteine => 4'-phosphopantetheine + Carbon dioxide; catalysed by fused 4'-phosphopantothenoylcysteine decarboxylase and phosphopantothenoylcysteine synthetase (CAB2); in Cytosol
8. 4'-phosphopantetheine + Adenosine triphosphate + Hydrogen Ion => Pyrophosphate + Dephospho-CoA; catalysed by phosphopantetheine adenylyltransferase; EC 2.7.7.3; in Cytosol
9. Adenosine triphosphate + Dephospho-CoA => Adenosine diphosphate + Coenzyme A + Hydrogen Ion; catalysed by dephospho-CoA kinase (CAB5); EC 2.7.1.24; in Cytosol
10. Adenosine triphosphate + Hydrogen Ion + Dephospho-CoA => Adenine + 2'-(5-Triphosphoribosyl)-3'-dephospho-CoA; EC 2.4.2.52; in Cytosol

Linked pathways
Valine Biosynthesis (SMP0002373) via α-Ketoisovaleric acid

Proteins
3-methyl-2-oxobutanoate hydroxymethyltransferase (ECM31, P38122); 2-dehydropantoate 2-reductase (PAN5, P38787); phosphopantothenate-cysteine ligase (CAB2, P40506); pantothenate kinase (CAB1, Q04430); dephospho-CoA kinase (CAB5, Q03941); Dihydroxy-acid dehydratase, mitochondrial (ILV3, P39522); Pantoate--beta-alanine ligase (PAN6, P40459)

Metabolites
(R)-pantoate; 2'-(5-Triphosphoribosyl)-3'-dephospho-CoA; 2,3-Dihydroxyisovaleric acid; 2-dehydropantoate; 4'-Phosphopantothenoylcysteine; 4'-phosphopantetheine; 5,10-Methylene-THF; Adenine; Adenosine diphosphate; Adenosine monophosphate; Adenosine triphosphate; Carbon dioxide; Coenzyme A; Cytidine monophosphate; Cytidine triphosphate; D-4'-Phosphopantothenate; Dephospho-CoA; Hydrogen Ion; L-Cysteine; NADP; NADPH; Pantothenic acid; Pyrophosphate; Tetrahydrofolic acid; Water; α-Ketoisovaleric acid; β-Alanine

Summary
CoA biosynthesis requires compounds from two other pathways: aspartate metabolism and valine biosynthesis. It requires a beta-alanine and R-pantoate. The compound (R)-pantoate is generated in two reactions, as shown by the interaction of alpha-ketoisovaleric acid, 5,10 methylene-THF, and water through a 3-methyl-2-oxobutanoate hydroxymethyltransferase resulting in a tetrahydrofolic acid and a 2-dehydropantoate. This compound interacts with hydrogen through an NADPH-driven acetohydroxy acid isomeroreductase resulting in the release of NADP and R-pantoate. On the other hand L-aspartic acid interacts with a hydrogen ion and gets decarboxylated through an aspartate 1-decarboxylase resulting in a carbon dioxide and a beta-alanine. beta-Alanine and R-pantoate interact with an ATP-driven pantothenate synthetase resulting in pyrophosphate, AMP, hydrogen ion, and pantothenic acid. Pantothenic acid is phosphorylated through an ATP-driven pantothenate kinase resulting in an ADP, a hydrogen ion, and D-4'-phosphopantothenate. This compound interacts with a CTP and a L-cysteine resulting in a fused 4'-phosphopantothenoylcysteine decarboxylase and phosphopantothenoylcysteine synthetase resulting in a hydrogen ion, a pyrophosphate, a CMP, and 4-phosphopantothenoylcysteine. The latter compound interacts with a hydrogen ion through a fused 4'-phosphopantothenoylcysteine decarboxylase and phosphopantothenoylcysteine synthetase resulting in a carbon dioxide release and a 4-phosphopantetheine. This compound interacts with an ATP, hydrogen ion, and a phosphopantetheine adenylyltransferase resulting in a release of pyrophosphate, and dephospho-CoA. Dephospho-CoA reacts with an ATP driven dephospho-CoA kinase resulting in an ADP, a hydrogen ion, and a coenzyme A. Coenzyme A is converted by beta-alanine ligase and a kinase to (R)-4'-phosphopantothenate. These kinases are inhibited by negative feedback by CoA, this is the primary regulation of CoA biosynthesis. L-cysteine is added to (R)-4'-phosphopantothenate to form R-4'-phosphopantothenoyl-L-cysteine (PPC). PPC is then decarboxylated to 4'-phosphopantetheine then converted to CoA by a dephospho-CoA Kinase. The enzymes of this pathway are necessary for growth.

References
PMID 16415216, PMID 9169870, PMID 24374639, PMID 11154694, PMID 9169867, PMID 17322287, PMID 8299945, PMID 8641269, PMID 7813418, PMID 8091229

Pathway: Pantothenate and CoA Biosynthesis (SMP0002364, PW002463)